L-tyrosine degradation III

5 reactions in ModelSEED biochemistry, ordered through shared intermediates.

1. 4-Hydroxyphenylethanol:NAD+ oxidoreductase (rxn02996): NAD + Tyrosol <=> NADH + H+ + 4-Hydroxyphenylacetaldehyde. EC 1.1.1.1, 1.1.1.90; dG'0 6.9 +/- 0.3 kcal/mol (eQuilibrator)
2. L-tyrosine:2-oxoglutarate aminotransferase (rxn00527): 2-Oxoglutarate + L-Tyrosine <=> L-Glutamate + p-hydroxyphenylpyruvate. EC 2.6.1.1, 2.6.1.5, 2.6.1.57, 2.6.1.9; dG'0 0.1 +/- 0.0 kcal/mol (openTECR)
3. 4-hydroxyphenylpyruvate carboxy-lyase (rxn02396): H+ + p-hydroxyphenylpyruvate => CO2 + 4-Hydroxyphenylacetaldehyde. EC 4.1.1.80
4. L-tyrosine:pyruvate aminotransferase (rxn16114): Pyruvate + L-Tyrosine <=> L-Alanine + p-hydroxyphenylpyruvate. EC 2.6.1.58; dG'0 0.1 +/- 0.5 kcal/mol (eQuilibrator)
5. unnamed reaction (rxn45449): L-Alanine => Pyruvate + L-Tyrosine

Classes: L-tyrosine Degradation; Proteinogenic Amino Acid Degradation; Amino Acid Degradation; Degradation/Utilization/Assimilation

Contains: 4-hydroxyphenylpyruvate biosynthesis